(5-bromo-1H-pyrrole-2-carbonyl)-[peptidyl-carrier protein] (cpd42718) in ModelSEED biochemistry

Formed in:
- O2 + HBr + FADH2 + (1H-pyrrole-2-carbonyl)-[peptidyl-carrier protein] <=> 2 H2O + FAD + (5-bromo-1H-pyrrole-2-carbonyl)-[peptidyl-carrier protein] (rxn54103)
Consumed in:
- O2 + HBr + FADH2 + (5-bromo-1H-pyrrole-2-carbonyl)-[peptidyl-carrier protein] <=> 2 H2O + FAD + (4,5-dibromo-1H-pyrrole-2-carbonyl)-[peptidyl-carrier protein] (rxn54104)